Organism: Francisella tularensis subsp. holarctica (strain FTNF002-00 / FTA)

Member: 3-deoxy-manno-octulosonate cytidylyltransferase, gene kdsB (FTA_1486), UniProt A7NDA8, EC 2.7.7.38
  3-deoxy-alpha-D-manno-oct-2-ulosonate + CTP = CMP-3-deoxy-beta-D-manno-octulosonate + diphosphate [RHEA:23448]
  Location: Cytoplasm
  Function: Activates KDO (a required 8-carbon sugar) for incorporation into bacterial lipopolysaccharide in Gram-negative bacteria.
  Evidence for the pathway: by sequence model

Pathway: lipopolysaccharide biosynthesis (bacterial outer membrane biogenesis) in Francisella tularensis subsp. holarctica (strain FTNF002-00 / FTA).
